HS3ST4 (Homo sapiens): relations recorded in Recon X
The pairs below are inferred automatically from reactions and complexes. Any citations are for those, not for the pair itself.

HS3ST4 catalyses a step that follows the step catalysed by HS3ST1 [PMID 9346953, 9988767, 9988768, 12138164, 12512855, 12740361]; HS3ST2 [PMID 9346953, 9988767, 9988768, 10608887, 12138164, 12512855 and 2 more]; HS3ST5 [PMID 9346953, 9988767, 9988768, 10608887, 12138164, 12512855 and 2 more]; HS6ST1 [PMID 9346953, 9535912, 9988767, 12138164, 12492399, 12512855 and 2 more]; HS6ST2 [PMID 9346953, 9535912, 9988767, 12138164, 12492399, 12512855 and 2 more]; HS6ST3 [PMID 9346953, 9535912, 9988767, 12138164, 12492399, 12512855 and 2 more]; SLC35B2 [PMID 8619989, 9346953, 9988767, 9988768, 10608887, 12138164 and 5 more].
HS3ST4 catalyses a step that precedes the step catalysed by HS3ST2 [PMID 9346953, 9988767, 9988768, 12138164, 12512855, 12740361]; HS3ST3A1 [PMID 9346953, 9988767, 9988768, 10608887, 12138164, 12512855 and 2 more]; HS3ST3B1 [PMID 9346953, 9988767, 9988768, 10608887, 12138164, 12512855 and 2 more]; HS3ST5 [PMID 9346953, 9988767, 9988768, 12138164, 12512855, 12740361].
HS3ST4 controls consumption of 3'-phosphonato-5'-adenylyl sulfate(4-) [PMID 9346953, 9988767, 9988768, 10608887, 12138164, 12512855 and 2 more].
HS3ST4 controls production of adenosine 3',5'-bismonophosphate(4-) [PMID 9346953, 9988767, 9988768, 10608887, 12138164, 12512855 and 2 more]; heparan sulfate proteoglycan [PMID 9346953, 9988768, 10608887, 12512855, 15303968].